2MeSAMP
Type: synthetic organic

Targets:
P2Y12 receptor [P2RY12] (antagonist; pIC50 5.4; human; PMID 11502873)
P2Y13 receptor [P2RY13] (antagonist; pIC50 5.6; human; PMID 12815166)